Reaction: H(+) [side 1] + ADP [side 1] + beta-D-Delta(4)-GlcA-(1->4)-beta-D-Glc-(1->4)-alpha-L-Rha-(1->3)-D-Glc [side 1] + phosphate [side 1] = ATP [side 1] + beta-D-Delta(4)-GlcA-(1->4)-beta-D-Glc-(1->4)-alpha-L-Rha-(1->3)-D-Glc [side 2] + H2O [side 1]
Mass and charge balanced. Transport between compartments.

The same reaction in each source database:
- ModelSEED: H2O [inside] + ATP [inside] + beta-D-4-Deoxy-delta4-GlcA-(1->4)-beta-D-Glc-(1->4)-alpha-L-Rha-(1->3)-beta-D-Glc [outside] = ADP [inside] + Phosphate [inside] + H+ [inside] + beta-D-4-Deoxy-delta4-GlcA-(1->4)-beta-D-Glc-(1->4)-alpha-L-Rha-(1->3)-beta-D-Glc [inside]

Names: ATP phosphohydrolase (disaccharide-importing); 3.6.3.18-RXN.ce.metaexp.CPD-13187_CPD-13187; oligosaccharide-transporting ATPase
EC numbers: 3.6.3.18 (Transferred entry: 7.5.2.2)
Source identifiers: ModelSEED rxn18507
MetaNetX MNXR174827
